Organism: Nostoc sp. (strain PCC 7120 / SAG 25.82 / UTEX 2576)

Member: Linolenate 9R-lipoxygenase, gene all8020, UniProt Q8YK97, EC 1.13.11.61
  (9Z,12Z,15Z)-octadecatrienoate + O2 = (9R,10E,12Z,15Z)-9-hydroperoxyoctadeca-10,12,15-trienoate [RHEA:31687] PMID:18031288
  Evidence for the pathway: experimental (PMID:18031288)

Pathway: oxylipin biosynthesis (lipid metabolism) in Nostoc sp. (strain PCC 7120 / SAG 25.82 / UTEX 2576).
